MNXR151441: Prephenate dehydratase

Reaction: CO2 + 3-phenylpyruvate + H2O = H(+) + prephenate
Mass and charge balanced.
Compounds:
- CO2 (MNXM13; chebi:16526), CO2, charge 0, SMILES O=C=O
- 3-phenylpyruvate (MNXM730221; chebi:18005), C9H7O3, charge -1, SMILES O=C([O-])C(=O)CC1=CC=CC=C1
- H2O (WATER; mnx:WATER), H2O, charge 0, SMILES [H]O[H]
- H(+) (MNXM1; mnx:PROTON), H, charge 1, SMILES [H+]
- prephenate (MNXM737312; chebi:29934), C10H8O6, charge -2, SMILES O=C([O-])C(=O)C[C@]1(C(=O)[O-])C=C[C@@H](O)C=C1
EC numbers: 4.2.1.51 (prephenate dehydratase); 4.2.1.91 (arogenate dehydratase)

The same reaction in each source database:
- BiGG PPNDH (Prephenate dehydratase): CO2 CO2 + H2O H2O + Phenylpyruvate = H+ + Prephenate
- KEGG R01373 (prephenate hydro-lyase (decarboxylating; phenylpyruvate-forming)): Prephenate <=> Phenylpyruvate + H2O + CO2
- MetaCyc PREPHENATEDEHYDRAT-RXN: H+ + prephenate <=> 3-phenyl-2-oxopropanoate + H2O + CO2
- Rhea 21648: prephenate + H(+) = 3-phenylpyruvate + CO2 + H2O
- SABIO-RK 1575: Prephenate = H2O + CO2 + Phenylpyruvate
- ModelSEED rxn01000 (prephenate hydro-lyase (decarboxylating; phenylpyruvate-forming); Prephenate dehydratase; Prephenate hydro-lyase (decarboxylating); R01373; phenylpyruvate-forming); prephenate dehydratase; prephenate hydro-lyase (decarboxylating; prephenate hydro-lyase (decarboxylating); prephenate hydro-lyase (decarboxylating, phenylpyruvate-forming); prephenatedehydratase): H+ + Prephenate = H2O + CO2 + Phenylpyruvate
- ModelSEED rxn28085 (PREPHENATEDEHYDRAT-RXN.d; Prephenate dehydratase; Prephenate hydro-lyase (decarboxylating); phenylpyruvate-forming); prephenate dehydratase; prephenate hydro-lyase (decarboxylating; prephenate hydro-lyase (decarboxylating); prephenate hydro-lyase (decarboxylating, phenylpyruvate-forming); prephenatedehydratase): H+ + Prephenate = H2O + CO2 + Phenylpyruvate
- ModelSEED rxn33346 (Prephenate dehydratase; Prephenate hydro-lyase (decarboxylating); phenylpyruvate-forming); prephenate dehydratase; prephenate hydro-lyase (decarboxylating; prephenate hydro-lyase (decarboxylating); prephenate hydro-lyase (decarboxylating, phenylpyruvate-forming); prephenatedehydratase; rxn531_m): H+ + Prephenate = H2O + CO2 + Phenylpyruvate
- VMH PPNDH: h + Prephenate => Water + Carbon dioxide + keto-phenylpyruvate
